An intracellular Mg2+-mediated pathway regulating synaptic configuration
Intracellular magnesium optimizes transmission efficiency and plasticity of hippocampal synapses by reconfiguring their connectivity. Hang Zhou, et al. Nat Commun. 2024;15:3406. PMC11035601, F8

a Schematic to show that the synaptic configuration is a biomarker for dendritic branch-specific synaptic computations. Intracellular Mg2+ regulates the configuration and optimizes computational properties of nearby synapses along individual branches, including transmission efficiency, plasticity, and coding capacity (see Discussion). b A [Mg2+]i-mediated regulatory pathway (left, schematic pathway; top-right, regulatory scheme in a bouton). In brief, [Mg2+]i exerts a dual effect on D and Pr. On the one hand, [Mg2+]i enhances mitochondrion (Mito) functions by increasing Mito number and membrane potential (ΔΨ). This leads to an increase in intracellular free ATP levels ([ATP]i), promoting the anterograde fast axonal transport (FAT) of CaSPs. As a result, presynaptic [CaSPs] increases, converting a remarkable portion of synapses from silent to functional and increasing D. On the other hand, it has an ongoing negative effect on Pr likely by competing with intracellular Ca2+ on presynaptic Ca2+-binding proteins (CBPs) (top-right). Overall, the changes in [Mg2+]i lead to varying synaptic configurations across individual dendritic branches. Notably, at presynaptic sites, the strength of vesicle release during bursting transmission is dominantly determined by both burst-induced facilitation of presynaptic Ca2+ influx and [CaSPs], suggesting a regulatory scheme: ↑[Mg2+]i → ↑ [CaSPs] → ↑ Prburst. In synergy, the increase in [ATP]i accompanied by elevated [Mg2+]i can well support the high-energy demand of vesicle turnover during bursting transmission. Consequently, ↑[Mg2+]i causes increases in both ΣPrburst and short-term facilitation (STF, =ΣPrburst/ΣPr) at dendritic branches. At postsynaptic sites, elevated [Mg2+]i induces an increase in [GluN2B], enhancing Ca2+ influx via GluN2B*NMDARs in dendritic spines ([Ca2+]burstspine) during bursting transmission. Hence, both pre- and postsynaptic sites synergize burst-induced synaptic plasticity,. Overall, the synaptic configuration, crucially regulated by [Mg2+]i, determines branch-specific synaptic computations during information processing.

Candidate Homo sapiens genes, from OCR of the figure and alias matching: WDR13, ATP8A2, CD36, FAT1, SRPX2, MUC7, MCOLN1, GRIN1, GRIN2A, GRIN2B, GRIN2C, GRIN2D, GRIN3A, GRIN3B
